Organism: Bacillus subtilis 168
Source: SubtiWiki

Genes in order:
1. spoIVFA (BSU_27980): inhibitor of SpoIVFB metalloprotease
2. spoIVFB (BSU_27970): intramembrane metalloprotease
3. rplU (BSU_27960): ribosomal protein L21 (bL21)
4. prp (BSU_27950): ribosomal protein L27 cysteine protease
5. rpmA (BSU_27940): ribosomal protein L27 (bL27)

Sigma factor: sigE
Repressed by: spoIIID

Operon: spoIVFA to rpmA operon
